Olfr1122 (MGI:MGI:3030956)
GO-CAM causal activity model. Organism: Mus musculus.

Annotated activities:
- Or10ag57 acts causally upstream of or within sensory perception of smell [sequence alignment: PMID 14611657]
- Or10ag57 acts causally upstream of or within G protein-coupled receptor signaling pathway [sequence alignment: PMID 14611657]
- Or10ag57 has olfactory receptor activity [sequence alignment: PMID 14611657]
Other statements:
- Or10ag57 (located in membrane) [sequence alignment: PMID 14611657]